Pathway figure: TAM receptors and their downstream signaling pathways in osteoblasts
Paper: The Role of TAM Receptors in Bone. Janik Engelmann, et al. Int J Mol Sci. 2024 Jan;25(1). PMC10779100, F2
Possible Homo sapiens genes, matched automatically to the figure's text: TAM, IGF1, GAS6, PROS1, AXL, IGF1R, TYRO3, IRS1, RHOA, DKK1, MERTK, VAV2, JAK2, CTNNB1, GSK3B, APC

Caption: TAM receptors and their downstream signaling pathways in osteoblasts. AXL induces osteoblast proliferation and survival via activation of the PI3K-AKT pathway and inhibition of caspase signaling but inhibits osteoblast mineralization. TYRO3 inhibits RHOA signaling in osteoblasts, promoting cytoskeletal remodeling leading to enhanced differentiation and mineralization but reduced migration. MERTK induces RHOA-ROCK signaling in osteoblasts, which negatively regulates important osteoblastogenesis pathways WNT and IGF-1. Activation of MERTK negatively regulates differentiation and mineralization but promotes migration. Main pathways and biological functions induced by AXL are coloured in green, TYRO3 in turquoise and MERTK in brown. Arrows illustrate activation and blunt arrows silencing of indicated pathways. Boxes at the bottom highlight biological functions of AXL, TYRO3 and MERTK in osteoblasts. Arrow up: Increased function; Arrow down: Decreased function. IGF-1R: IGF-1 receptor; GDP: guanosine diphosphate; and GTP: guanosine triphosphate. Created with BioRender.com
